GIS4 (SGD:S000004465)
GO-CAM causal activity model. Organism: Saccharomyces cerevisiae S288C.

Annotated activities:
- GIS4 acts in intracellular monoatomic ion homeostasis [mutant phenotype: PMID 17030993]
- GIS4 acts in intracellular signal transduction [genetic interaction: PMID 10628841]
- GIS4 has no recorded molecular function [no data found: GO_REF:0000015]
Other statements:
- GIS4 (located in cell periphery) [high throughput direct assay: PMID 26928762]
- GIS4 (located in plasma membrane) [direct assay: PMID 17030993]